Ortholog: deoxyribonucleoside regulator
KEGG ortholog K05346
Symbol: deoR

Functional classification:
KEGG Orthology (KO) > Brite Hierarchies > Protein families: genetic information processing > Transcription factors
Transcription factors > Prokaryotic type > Other transcription factors > Others

Genes in model organisms:
Bacillus subtilis subsp. subtilis 168: deoR

Cross-references:
COG: COG2390

References:
Saxild HH et al. Dra-nupC-pdp operon of Bacillus subtilis: nucleotide sequence, induction by deoxyribonucleosides, and transcriptional regulation by the deoR-encoded DeoR repressor protein. J Bacteriol 178:424-34 (1996) PMID:8550462
